Rose bengal Drug Metabolism (SMP0130866, PW132534)

Organism: Homo sapiens
Category: Metabolite Pathway / Metabolic

Description:
Rose bengal is a drug that is not metabolized by the human body as determined by current research and biotransformer analysis. Rose bengal passes through the liver and is then excreted from the body mainly through the kidney.

Proteins:
Solute carrier organic anion transporter family member 1B1 (SLCO1B1, Q9Y6L6)

Compounds and other labels in the diagram:
Liver; Rose bengal

References:
PMID 29126136, PMID 10358072, PMID 10601278, PMID 10644574